IMP biosynthesis via de novo pathway in Paraburkholderia phymatum (strain DSM 17167 / CIP 108236 / LMG 21445 / STM815) (Burkholderia phymatum)

Class: Purine metabolism

Sub-pathway: 5-amino-1-(5-phospho-D-ribosyl)imidazole from N(2)-formyl-N(1)-(5-phospho-D-ribosyl)glycinamide
Step 2 of 2: Phosphoribosylformylglycinamidine cyclo-ligase, gene purM (Bphy_2487), UniProt B2JGD2, EC 6.3.3.1
  2-formamido-N(1)-(5-O-phospho-beta-D-ribosyl)acetamidine + ATP = 5-amino-1-(5-phospho-beta-D-ribosyl)imidazole + ADP + phosphate + H(+) [RHEA:23032]
  Location: Cytoplasm
  Evidence for the pathway: by sequence model

Sub-pathway: 5-formamido-1-(5-phospho-D-ribosyl)imidazole-4-carboxamide from 5-amino-1-(5-phospho-D-ribosyl)imidazole-4-carboxamide (10-formyl THF route)
Step 1 of 1: Bifunctional purine biosynthesis protein PurH, gene purH (Bphy_2553), UniProt B2JGU1, EC 2.1.2.3, 3.5.4.10
  (6R)-10-formyltetrahydrofolate + 5-amino-1-(5-phospho-beta-D-ribosyl)imidazole-4-carboxamide = 5-formamido-1-(5-phospho-D-ribosyl)imidazole-4-carboxamide + (6S)-5,6,7,8-tetrahydrofolate [RHEA:22192]
  IMP + H2O = 5-formamido-1-(5-phospho-D-ribosyl)imidazole-4-carboxamide [RHEA:18445]
  Evidence for the pathway: by sequence model

Sub-pathway: IMP from 5-formamido-1-(5-phospho-D-ribosyl)imidazole-4-carboxamide
Step 1 of 1: Bifunctional purine biosynthesis protein PurH, gene purH (Bphy_2553), UniProt B2JGU1, EC 2.1.2.3, 3.5.4.10
  (6R)-10-formyltetrahydrofolate + 5-amino-1-(5-phospho-beta-D-ribosyl)imidazole-4-carboxamide = 5-formamido-1-(5-phospho-D-ribosyl)imidazole-4-carboxamide + (6S)-5,6,7,8-tetrahydrofolate [RHEA:22192]
  IMP + H2O = 5-formamido-1-(5-phospho-D-ribosyl)imidazole-4-carboxamide [RHEA:18445]
  Evidence for the pathway: by sequence model
